Organism: Homo sapiens

Regulation collected from pathway and interaction resources:
- MAP2K1 (Dual specificity mitogen-activated protein kinase kinase 1) acts on [this gene product] [HINT, HPRD, PhosphoPoint; PMID 15302887, 19197339]
- RAF1 (RAF proto-oncogene serine/threonine-protein kinase) acts on [this gene product] [HINT, IntAct, PhosphoPoint, SPIKE; PMID 15302887, 19197339]
- AR (Androgen receptor) regulates transcription of [this gene product] [HTRIdb; PMID 20610535]

Intercellular roles and location: intracellular, secreted

Target: PEBP4
Identifier: Q96S96
Protein name: Phosphatidylethanolamine-binding protein 4